Drug metabolism - cytochrome P450 (pae00982)

Organism: Pseudomonas aeruginosa PAO1
Source: PAMDB

Proteins
GSH-dependent disulfide bond oxidoreductase (yfcG, PA1033)

Metabolites
Aldehyde; Glutathione; Halide; Hydrogen ion; NAD; NADH